Curated chemical-gene interactions, Comparative Toxicogenomics Database
Organism: Homo sapiens

The compound results in decreased expression of mRNA:
- KLK2, KLK3, TMPRSS2 (PMID 37019376)

The compound results in decreased expression of protein:
- AR, KLK3 (PMID 37019376)

The compound results in increased expression of mRNA:
- PGR, TFF1 (PMID 16892383)

The compound results in decreased localization of protein:
- AR (PMID 37019376)

The compound results in increased expression of protein:
- PGR (PMID 16892383)

Interactions in context:
- benzyloxycarbonylleucyl-leucyl-leucine aldehyde inhibits the reaction [the compound results in decreased expression of and results in increased degradation of AR protein] (PMID 37019376)
- the compound binds to and results in decreased activity of AR protein (PMID 37019376)
- the compound results in decreased expression of and results in increased degradation of AR protein (PMID 37019376)
- Fulvestrant inhibits the reaction [the compound results in increased expression of PGR mRNA] (PMID 16892383)
- Fulvestrant inhibits the reaction [the compound results in increased expression of PGR protein] (PMID 16892383)
- Fulvestrant inhibits the reaction [the compound results in increased expression of TFF1 mRNA] (PMID 16892383)

Effects on cell and tissue processes:
- [the compound results in increased negative regulation of cell cycle G1/S phase transition] which results in decreased cell population proliferation, in Prostate, Cell Line, Tumor (PMID 37019376)

Compound: isobavachin (MeSH C468753)
